Pathway figure: IL-17 signaling pathway in the pathophysiology of spondyloarthritis
Paper: Bimekizumab in the Treatment of Axial Spondyloarthritis and Psoriatic Arthritis: A New Kid on the Block. Julie Sarrand, et al. Int J Mol Sci. 2025 Mar;26(5). PMC11899827, F1
Automatic matches of the figure's words to Homo sapiens gene names (unchecked): ERAP1, IL23R, IL17RC, TNF

Caption: Overview of the IL-17 signaling pathway in the pathophysiology of spondyloarthritis. Genetic predispositions, including HLA-B27, ERAP1, and IL23R, combined with environmental triggers, such as dysbiosis and mechanical stress, lead to the activation of the innate immune system. Under the influence of TGF-β and IL-6, naïve T cells differentiate into Th17 cells, while IL-23 drives the activation of Th17, Tc17, γδ T cells, and ILC3s. Once activated, these cells serve as potent sources of IL-17 cytokines, including IL-17A, IL-17F, and IL-17A/IL-17F heterodimers, which bind to IL-17RA/RC receptors on target cells. Receptor activation triggers intracellular signaling pathways, including NF-κB, MAPK, and C/EBP-β, leading to the expression of pro-inflammatory genes such as IL-6, IL-8, and TNF-α. These cytokines recruit and activate mast cells, neutrophils, and basophils, further amplifying inflammation. This inflammatory cascade drives key pathological features of spondyloarthritis, including enthesitis (inflammation at tendon or ligament attachment sites), ankylosis (abnormal bone formation and joint fusion), and chronic joint inflammation. Abbreviations: BASO: basophils; C/EBP-β CCAAT Enhancer Binding Protein Beta; DCs: dendritic cells; ERAP1: endoplasmic reticulum (ER) aminopeptidase; HLA-B27: human leukocyte antigen B27; IL-: interleukin; IL-23R: IL-23 receptor; IL-17RA: IL-17 receptor A; IL-17RC: IL-17 receptor C; ILC3: group 3 innate lymphoid cells; MAPK: mitogen-activated protein kinase; MC: macrophage; NF-κB: Nuclear factor kappa-light-chain-enhancer of activated B cells; NP: neutrophil; Tc17: IL-17-producing CD8+ T cells; Th17: T helper 17 cells; TNF: tumor necrosis factor
